uridine(47) in tRNA (cpd42476) in ModelSEED biochemistry

Formed in:
- NADP + 5,6-dihydrouridine(47) in tRNA <=> NADPH + H+ + uridine(47) in tRNA (rxn53483)
- NAD + 5,6-dihydrouridine(47) in tRNA <=> NADH + H+ + uridine(47) in tRNA (rxn53484)